Schematic representation for possible mechanisms underlying the protective role of ALA against vascular calcification
α-Lipoic acid attenuates vascular calcification via reversal of mitochondrial function and restoration of Gas6/Axl/Akt survival pathway. Hyunsoo Kim, et al. J Cell Mol Med. 2012 Feb;16(2):273-286. PMC3823291, Fig 6

Schematic representation for possible mechanisms underlying the protective role of ALA against vascular calcification. In normal conditions, Gas6/Axl interaction and sequential Akt activation are involved in maintenance of VSMC survival in an autocrine mode. During Pi-induced calcification, VSMCs display a considerable decrease in survival because of down-regulation of Gas6/Axl/Akt signalling and an increase in mitochondria-mediated apoptosis. This apoptosis is thought to cause mitochondria perturbation by insulting accumulated oxidants. ALA may protect against aortic calcification at least in part by rescuing Gas6–Axl survival pathway and by inhibiting mitochondrial-mediated apoptosis in VSMCs through improvement of mitochondria function by its antioxidant potential. The dashed line indicates an unresolved issue to be determined.

Automatic matches of the figure's words to Homo sapiens gene names (unchecked): CASP9, CASP10, CASP12, CASP5, GAS6, CASP8, CASP6, CASP7, CASP3, AKT1, CASP1, CASP2, AKT3, AXL, CASP4, AKT2, CASP14
